Benzamide (cpd06707) in ModelSEED biochemistry

formula C7H7NO, charge 0, mass 121.0; SMILES NC(=O)c1ccccc1; InChIKey KXDAEFPNCMNJSK-UHFFFAOYSA-N

KEGG C09815; MetaCyc CPD-17683

Formed in:
- H2O + Cyanobenzene <=> Benzamide (rxn03875, EC 4.2.1.84)
Consumed in:
- H2O + Benzamide => NH3 + Benzoate (rxn03869, EC 3.5.1.4)